Organism: Homo sapiens

Regulation collected from pathway and interaction resources:
- Signalling regulators without a cited paper, each activates [this complex]: RIPK1+TRADD+TRAF2, RIPK1+TRADD+TRAF5 [KEGG-MEDICUS]

Intercellular roles and location: intracellular

Target: MAP3K7+TAB3
Identifier: complex of O43318_Q8N5C8